MB21D2 (Homo sapiens): relations recorded in Comparative Toxicogenomics Database

MB21D2 is affected by 2,3,7,8-tetrachlorodibenzodioxine [PMID 20106945, 21215274, 21632981, 21802500, 26159488]; 3,3',4,4',5-pentachlorobiphenyl [PMID 29947894]; Enterolactone [PMID 19167446]; N(alpha)-methyl-L-tryptophan [PMID 31054353]; O-methyleugenol [PMID 32234424]; Rosiglitazone [PMID 20847119]; S-(1,2-dichlorovinyl)-L-cysteine [PMID 35811015]; aflatoxin B1 [PMID 27153756, 32234424]; benzo[a]pyrene [PMID 20106945, 21802500, 27901495]; benzo[a]pyrene diol epoxide I [PMID 19150397, 20382639]; bisphenol A [PMID 29275510, 31601247]; caffeine [PMID 35688186]; cisplatin [PMID 27392435]; coumestrol [PMID 19167446]; cyclosporin A [PMID 20106945]; entinostat [PMID 27188386]; fulvestrant [PMID 31601247]; lipopolysaccharide [PMID 35811015]; methyl methanesulfonate [PMID 23649840]; nitrogen oxide [PMID 34941772]; pioglitazone [PMID 20847119]; sodium arsenite [PMID 30528433]; sunitinib [PMID 31533062]; temozolomide [PMID 31758290]; tert-butyl hydroperoxide [PMID 20847119].
MB21D2 is affected by troglitazone [PMID 20847119]; valproic acid [PMID 25979313]; zoledronic acid [PMID 24714768].